Pathway figure: Summary of the CD4+IL-10+IFNG+ T cell generation induced by hPMSCs
Paper: IL-27 Promotes Human Placenta–Derived Mesenchymal Stromal Cell Ability To Induce the Generation of CD4+IL-10+IFN-γ+ T Cells via the JAK/STAT Pathway in the Treatment of Experimental Graft-versus-Host Disease. Junzhu Yi, et al. J Immunol. 2019 Feb 15;202(4):1124-1136. PMC6360257, FIGURE 8
Text mining of the figure suggests these Homo sapiens genes: IL27RA, JAK1, JAK2, IL27, TYK2, JAK3, PDCD1LG2, STAT3

Caption: Summary of the CD4+IL-10+IFN-γ+ T cell generation induced by hPMSCs. The hPMSCs could induce the generation of the CD4+IL-10+IFN-γ+ T cells in spleen and liver and downregulate the serum level of IL-27 in GVHD mice (blue line with arrowhead), and the high level of IL-27 in the serum of GVHD mice and the supernatant of activated PBMC (bold black line with arrowhead) could regulate the immunomodulatory effects of hPMSCs in turn. The expression of PDL2 in hPMSCs could be up regulated by IL-27 through JAK/STAT pathway (yellow line with arrowhead). Such an effect enhanced the ability of hPMSCs to induce the generation of CD4+IL-10+IFN-γ+ T cells from activated PBMC (yellow line with arrowhead). The increased trend and the decrease were represented with the red and green lines with arrowhead, respectively.
